Ubiquitin E3 ligase (Fbxo2, Skp1a, Cul1, Rbx1)
Organism: Mus musculus
Source: CORUM 5.0

Subunits:
1. Cul1
2. Fbxo2
3. Rbx1
4. Skp1